Organism: Homo sapiens
Source: OmniPath curated transcription factor targets

Targets, with the resources that list them (1):
- BFAR (bifunctional apoptosis regulator): KEGG

Transcription factor: ABCC2 (ATP binding cassette subfamily C member 2)
